Organism: Homo sapiens

Steps in order:

Step 1: Binding of PIK3 regulatory alpha subunit to GRB2:GAB1
GRB2:GAB1 + PIK3R1 => GRB2:GAB1:PIK3R1
Location: cytosol
The Src homology 2 (SH2) domain of the phosphatidylinositol 3-kinase (PIK3) regulatory subunit (PIK3R1, i.e. PI3Kp85) binds to GAB1 in a phosphorylation-independent manner. GAB1 serves as a docking protein which recruits a number of downstream signalling proteins. PIK3R1 can bind to either GAB1 or phosphorylated GAB1.
Where:
  GRB2:GAB1 = complex of GAB1, GRB2-1
  GRB2:GAB1:PIK3R1 = complex of GRB2:GAB1, PIK3R1
References, PMID: 11606067
Follows, from another pathway: Binding of GRB2 to GAB1
Next: step 5, step 2
Leads on, in another pathway, to: Activated FGFR4:p-FRS2:p-PPTN11 binds GRB2:GAB1:PI3KR1; Activated FGFR3:p-FRS2 binds GRB2:GAB1:PIK3R1; Activated FGFR3:p-FRS2:p-PPTN11 binds GRB2:GAB1:PI3KR1; Activated FGFR4:p-FRS2 binds GRB2:GAB1:PIK3R1; Activated FGFR1:p-FRS2 binds GRB2:GAB1:PIK3R1; Activated FGFR1:p-FRS2:p-PPTN11 binds GRB2:GAB1:PI3KR1

Step 2: Activated FGFR2:p-FRS2:p-PPTN11 binds GRB2:GAB1:PI3KR1
GRB2:GAB1:PIK3R1 [cytosol] + Activated FGFR2:p-FRS2:p-PTPN11 [plasma membrane] => Activated FGFR2:p-FRS2:p-PTPN11:GRB2:GAB1:PIK3R1 [plasma membrane]
p-PPTN11 recruits GRB2-GAB1 to the activated receptor.
Where:
  Activated FGFR2:p-FRS2:p-PTPN11 = complex of Activated FGFR2:p-FRS2, p-Y542,Y580-PTPN11
  Activated FGFR2:p-FRS2 = complex of p-6Y-FRS2(1-508), Activated FGFR2
  p-6Y-FRS2(1-508): with O4'-phospho-L-tyrosine at 436, O4'-phospho-L-tyrosine at 196, O4'-phospho-L-tyrosine at 306, O4'-phospho-L-tyrosine at 349, O4'-phospho-L-tyrosine at 392, O4'-phospho-L-tyrosine at 471
  Activated FGFR2 = any of Activated FGFR2b homodimer bound to FGF, Activated FGFR2c homodimer bound to FGF
  Activated FGFR2b homodimer bound to FGF = any of Activated FGFR2b long homodimer, Activated FGFR2b short homodimer bound to FGF
  Activated FGFR2b long homodimer = complex of 2 p-8Y-FGFR2-3, 2 FGFR2b-binding FGFs, HS
  p-8Y-FGFR2-3: with O4'-phospho-L-tyrosine at 467, O4'-phospho-L-tyrosine at 587, O4'-phospho-L-tyrosine at 589, O4'-phospho-L-tyrosine at 657, O4'-phospho-L-tyrosine at 658, O4'-phospho-L-tyrosine at 734, O4'-phospho-L-tyrosine at 770, O4'-phospho-L-tyrosine at 780
  FGFR2b-binding FGFs = any of FGF1, FGF3, FGF7, FGF10, FGF22
  HS = heparan sulfate
  Activated FGFR2b short homodimer bound to FGF = complex of 2 FGFR2b-binding FGFs, 2 p-8Y-FGFR2-18, HS
  p-8Y-FGFR2-18: with O4'-phospho-L-tyrosine at 465, O4'-phospho-L-tyrosine at 585, O4'-phospho-L-tyrosine at 587, O4'-phospho-L-tyrosine at 655, O4'-phospho-L-tyrosine at 656, O4'-phospho-L-tyrosine at 732, O4'-phospho-L-tyrosine at 768, O4'-phospho-L-tyrosine at 777
  Activated FGFR2c homodimer bound to FGF = any of Activated FGFR2c long homodimer, Activated FGFR2c short homodimer bound to FGF
  Activated FGFR2c long homodimer = complex of 2 p-8Y-FGFR2c long, HS, 2 FGFR2c-binding FGFs
  p-8Y-FGFR2c long: with O4'-phospho-L-tyrosine at 466, O4'-phospho-L-tyrosine at 586, O4'-phospho-L-tyrosine at 588, O4'-phospho-L-tyrosine at 656, O4'-phospho-L-tyrosine at 657, O4'-phospho-L-tyrosine at 733, O4'-phospho-L-tyrosine at 769, O4'-phospho-L-tyrosine at 779
  FGFR2c-binding FGFs = any of FGF1, FGF2(143-288), FGF4, FGF5-1, FGF6, FGF8-1, FGF9, FGF16, FGF17-1, FGF18, FGF20, GalNAc-T178-FGF23(25-251)
  GalNAc-T178-FGF23(25-251): with O-(N-acetylamino)galactosyl-L-threonine at 178
  Activated FGFR2c short homodimer bound to FGF = complex of 2 p-8Y-FGFR2-5, HS, 2 FGFR2c-binding FGFs
  p-8Y-FGFR2-5: with O4'-phospho-L-tyrosine at 464, O4'-phospho-L-tyrosine at 584, O4'-phospho-L-tyrosine at 586, O4'-phospho-L-tyrosine at 654, O4'-phospho-L-tyrosine at 655, O4'-phospho-L-tyrosine at 731, O4'-phospho-L-tyrosine at 767, O4'-phospho-L-tyrosine at 777
  p-Y542,Y580-PTPN11: with O4'-phospho-L-tyrosine at 542, O4'-phospho-L-tyrosine at 580
  Activated FGFR2:p-FRS2:p-PTPN11:GRB2:GAB1:PIK3R1 = complex of GRB2:GAB1:PIK3R1, Activated FGFR2:p-FRS2:p-PTPN11
References, PMID: 11353842, 9299490, 9045692, 9632781
Follows, from another pathway: Activated FGFR2 phosphorylates FRS2
Next: step 3

Step 3: Activated FGFR2:p-FRS2:p-PPTN11:GRB2:GAB1:PIK3R1 binds PIK3CA
Activated FGFR2:p-FRS2:p-PTPN11:GRB2:GAB1:PIK3R1 [plasma membrane] + PIK3CA [cytosol] => Activated FGFR2:p-FRS2:p-PTPN11:GRB2:GAB1:PI3K [plasma membrane]
The Src homology 2 (SH2) domain of the phosphatidylinositol 3-kinase (PIK3) regulatory subunit (PIK3R1, i.e. PI3Kp85) binds to GAB1 in a phosphorylation-independent manner. GAB1 serves as a docking protein which recruits a number of downstream signalling proteins. PIK3R1 can bind to either GAB1 or phosphorylated GAB1(Rodrigues et al. 2000, Onishi-Haraikawa et al. 2001). In unstimulated cells, PI3K class IA exists as an inactive heterodimer of a p85 regulatory subunit (encoded by PIK3R1, PIK3R2 or PIK3R3) and a p110 catalytic subunit (encoded by PIK3CA, PIK3CB or PIK3CD). Binding of the iSH2 domain of the p85 regulatory subunit to the ABD and C2 domains of the p110 catalytic subunit both stabilizes p110 and inhibits its catalytic activity. This inhibition is relieved when the SH2 domains of p85 bind phosphorylated tyrosines on activated RTKs or their adaptor proteins. Binding to membrane-associated receptors brings activated PI3K in proximity to its membrane-localized substrate, PIP2 (Mandelker et al. 2009, Burke et al. 2011).
Where:
  Activated FGFR2:p-FRS2:p-PTPN11:GRB2:GAB1:PI3K = complex of Activated FGFR2:p-FRS2:p-PTPN11:GRB2:GAB1:PIK3R1, PIK3CA
References, PMID: 11353842, 15863030, 10648629, 19805105, 21827948, 11606067
Next: step 4
Leads on, in another pathway, to: PI3K phosphorylates PIP2 to PIP3

Step 4: FGFR2- and PTPN11- associated PI3K phosphorylates PIP2 to PIP3
PIP2 [plasma membrane] + ATP [cytosol] => PIP3 [plasma membrane] + ADP [cytosol]
Catalyst: Activated FGFR2:p-FRS2:p-PTPN11:GRB2:GAB1:PI3K [plasma membrane], 1-phosphatidylinositol-4,5-bisphosphate 3-kinase activity (EC 2.7.1.153)
Once recruited to the activated receptor, PI3K phosphorylates PIP2 to PIP3, leading to activation of AKT signaling. PI3K signaling has been demonstrated in ZMYM2-, FOP- and BCR-FGFR1 fusions (Chen, 2004; Demiroglu, 2001; Guasch, 2001), as well as downstream of a number of other FGFR mutants (see for instance, Byron, 2008; Kunii, 2008; Agazie, 2003; Takeda, 2007).
Where:
  PIP2 = 1-phosphatidyl-1D-myo-inositol 4,5-bisphosphate(5-)
  PIP3 = 1-phosphatidyl-1D-myo-inositol 3,4,5-trisphosphate(7-)
References, PMID: 11353842, 15863030

Step 5: Activated FGFR2:p-FRS2 binds GRB2:GAB1:PIK3R1
Activated FGFR2:p-FRS2 [plasma membrane] + GRB2:GAB1:PIK3R1 [cytosol] => Activated FGFR2:p-FRS2:GRB2:GAB1:PIK3R1 [plasma membrane]
The direct GRB2-binding sites of FRS2 have a major role in activation of the PI3K pathway.
Where:
  Activated FGFR2:p-FRS2:GRB2:GAB1:PIK3R1 = complex of Activated FGFR2:p-FRS2, GRB2:GAB1:PIK3R1
References, PMID: 11353842, 14534538, 9632781, 9182757
Follows, from another pathway: Activated FGFR2 phosphorylates FRS2
Next: step 6

Step 6: Activated FGFR2:p-FRS2:GRB2:GAB1:PI3KR1 binds PIK3CA
PIK3CA [cytosol] + Activated FGFR2:p-FRS2:GRB2:GAB1:PIK3R1 [plasma membrane] => Activated FGFR2:p-FRS2:GRB2:GAB1:PI3K [plasma membrane]
The Src homology 2 (SH2) domain of the phosphatidylinositol 3-kinase (PIK3) regulatory subunit (PIK3R1, i.e. PI3Kp85) binds to GAB1 in a phosphorylation-independent manner. GAB1 serves as a docking protein which recruits a number of downstream signalling proteins. PIK3R1 can bind to either GAB1 or phosphorylated GAB1(Rodrigues et al. 2000, Onishi-Haraikawa et al. 2001). In unstimulated cells, PI3K class IA exists as an inactive heterodimer of a p85 regulatory subunit (encoded by PIK3R1, PIK3R2 or PIK3R3) and a p110 catalytic subunit (encoded by PIK3CA, PIK3CB or PIK3CD). Binding of the iSH2 domain of the p85 regulatory subunit to the ABD and C2 domains of the p110 catalytic subunit both stabilizes p110 and inhibits its catalytic activity. This inhibition is relieved when the SH2 domains of p85 bind phosphorylated tyrosines on activated RTKs or their adaptor proteins. Binding to membrane-associated receptors brings activated PI3K in proximity to its membrane-localized substrate, PIP2 (Mandelker et al. 2009, Burke et al. 2011).
Where:
  Activated FGFR2:p-FRS2:GRB2:GAB1:PI3K = complex of PIK3CA, Activated FGFR2:p-FRS2:GRB2:GAB1:PIK3R1
References, PMID: 11353842, 15863030, 10648629, 19805105, 21827948, 11606067
Next: step 7
Leads on, in another pathway, to: PI3K phosphorylates PIP2 to PIP3

Step 7: FGFR2-associated PI3K phosphorylates PIP2 to PIP3
PIP2 [plasma membrane] + ATP [cytosol] => PIP3 [plasma membrane] + ADP [cytosol]
Catalyst: Activated FGFR2:p-FRS2:GRB2:GAB1:PI3K [plasma membrane], 1-phosphatidylinositol-4,5-bisphosphate 3-kinase activity (EC 2.7.1.153)
Once recruited to the membrane, PI3K catalyzes the phosphorylation of PI(4,5)P2 to PI(3,4,5)P3.
References, PMID: 11353842

Members (23): FGF1, FGF10, FGF16, FGF17, FGF18, FGF2, FGF20, FGF22, FGF23, FGF3, FGF4, FGF5, FGF6, FGF7, FGF8, FGF9, FGFR2, FRS2, GAB1, GRB2, PIK3CA, PIK3R1, PTPN11

These steps make up the pathway: PI-3K cascade:FGFR2
Reactome R-HSA-5654695

Parent pathway: Downstream signaling of activated FGFR2

The ability of growth factors to protect from apoptosis is primarily due to the activation of the AKT survival pathway. P-I-3-kinase dependent activation of PDK leads to the activation of AKT which in turn affects the activity or expression of pro-apoptotic factors, which contribute to protection from apoptosis. AKT activation also blocks the activity of GSK-3b which could lead to additional antiapoptotic signals.
References, PMID: 15863030, 12089343, 11057895, 10918587, 12558974